predicted adenosylcobalamin phosphatase/α-ribazole phosphatase (Alpha-ribazole phosphatase, cobC, UniProt P52086)

Organism: Escherichia coli K-12
EC: 3.1.3.73

Function
Involved in catalytic activity. Converts N1-(5-phospho-alpha-D-ribosyl)-5,6- dimethylbenzimidazole into N1-alpha-D-ribosyl-5,6- dimethylbenzimidazole; involved in the assembly of the nucleotide loop of cobalamin.

Reactions catalysed
adenosylcobalamin 5'-phosphate + Water => Phosphate + coenzyme B12